MNXR161083: Phospholipid: diacylglycerol acyltransferase (22:6(4Z,7Z,10Z,13Z,16Z,19Z)/20:5(5Z,8Z,11Z,14Z,17Z)/22:6(4Z,7Z,10Z,13Z,16Z,19Z))

Reaction: 1,2-Diacyl-sn-glycerol(22:6(4Z,7Z,10Z,13Z,16Z,19Z)/20:5(5Z,8Z,11Z,14Z,17Z)) + Phosphatidylethanolamine(14:0/22:6(4Z,7Z,10Z,13Z,16Z,19Z)) = Triacylglycerol (22:6(4Z,7Z,10Z,13Z,16Z,19Z)/20:5(5Z,8Z,11Z,14Z,17Z)/22:6(4Z,7Z,10Z,13Z,16Z,19Z)) + 1-tetradecanoyl-sn-glycero-3-phosphoethanolamine
Not balanced or not checked.
Compounds:
- 1,2-Diacyl-sn-glycerol(22:6(4Z,7Z,10Z,13Z,16Z,19Z)/20:5(5Z,8Z,11Z,14Z,17Z)) (MNXM1091585; biggM:12dgr226n3205n3)
- Phosphatidylethanolamine(14:0/22:6(4Z,7Z,10Z,13Z,16Z,19Z)) (MNXM1093844; biggM:pe140226n3)
- Triacylglycerol (22:6(4Z,7Z,10Z,13Z,16Z,19Z)/20:5(5Z,8Z,11Z,14Z,17Z)/22:6(4Z,7Z,10Z,13Z,16Z,19Z)) (MNXM1094236; biggM:tag226n3205n3226n3)
- 1-tetradecanoyl-sn-glycero-3-phosphoethanolamine (MNXM1369092; chebi:84299), C19H40NO7P, charge 0, SMILES CCCCCCCCCCCCCC(=O)OC[C@@H](O)COP(=O)([O-])OCC[NH3+]

The same reaction in each source database:
- BiGG PLDAGAT_DHA_EPA_DHA_PE_9_c (Phospholipid: diacylglycerol acyltransferase (22:6(4Z,7Z,10Z,13Z,16Z,19Z)/20:5(5Z,8Z,11Z,14Z,17Z)/22:6(4Z,7Z,10Z,13Z,16Z,19Z))): 1-Acyl-sn-glycero-3-phosphoethanolamine (n-C14:0) + Triacylglycerol (22:6(4Z,7Z,10Z,13Z,16Z,19Z)/20:5(5Z,8Z,11Z,14Z,17Z)/22:6(4Z,7Z,10Z,13Z,16Z,19Z)) = 1,2-Diacyl-sn-glycerol(22:6(4Z,7Z,10Z,13Z,16Z,19Z)/20:5(5Z,8Z,11Z,14Z,17Z)) + Phosphatidylethanolamine(14:0/22:6(4Z,7Z,10Z,13Z,16Z,19Z))
